Reaction: 1-16:1(9Z)-2-lysophosphatidylcholine (MNXM1091650) + (9Z)-hexadecenoate (MNXM1107900) = Phosphatidylcholine(16:1(9Z)/16:1(9Z)) (MNXM1093732) + H2O (WATER)
Not balanced or not checked.
Compounds:
- 1-16:1(9Z)-2-lysophosphatidylcholine (MNXM1091650; biggM:1agpc161)
- (9Z)-hexadecenoate (MNXM1107900; chebi:32372), C16H29O2, charge -1, SMILES CCCCCC/C=C\CCCCCCCC(=O)[O-]
- Phosphatidylcholine(16:1(9Z)/16:1(9Z)) (MNXM1093732; biggM:pc161)
- H2O (WATER; mnx:WATER), H2O, charge 0, SMILES [H]O[H]

The same reaction in each source database:
- BiGG: H+ + Hexadecenoate (n-C16:1) + 1-16:1(9Z)-2-lysophosphatidylcholine = H2O H2O + Phosphatidylcholine(16:1(9Z)/16:1(9Z))

Names: Phospholipase A2 (16:1(9Z)/16:1(9Z)) (phosphatidylcholine)

Source identifiers: BiGG PLA2PC_HDE_HDE_c
MetaNetX MNXR160877
